Automatic matches of the figure's words to Homo sapiens gene names (unchecked): SMARCB1, CCND1, CTNNB1

Caption: Functional and clinical significance of INI‐1/SMARCB1. SMARCB1 with SWI/SNF complex inhibits cell cycle progression through inhibition of cyclin D1, histone methylation repression through PRC2 complex inhibition and tumor promoter gene downregulation through WNT pathway inhibition.Abbreviations: PRC2, polycomb protein; RB, retinoblastoma; SWI/SNF, SWItch/Sucrose Nonfermentable.
Paper: INI‐1 (SMARCB1)–Deficient Undifferentiated Sinonasal Carcinoma: Novel Paradigm of Molecular Testing in the Diagnosis and Management of Sinonasal Malignancies. Khvaramze Shaverdashvili, et al. Oncologist. 2020 Sep;25(9):738-744. PMC7485347, Figure 3
Pathway figure: Functional and clinical significance of INI‐1/SMARCB1
